Biosynthesis of stlassin in Streptomyces sp.

Organism: Streptomyces sp. (NCBI taxon 1931)
Biosynthetic class: ribosomal, RiPP
Locus: MZ182273.1. Evidence linking the locus to the compound: Heterologous expression
Annotation: completeness unknown, quality questionable.

Compounds
- stlassin: SMILES CC[C@H](C)[C@@H]1NC(=O)[C@H](C(C)C)NC(=O)[C@H](C(C)C)NC(=O)[C@H](CC(C)C)NC(=O)C[C@@H](C(=O)N[C@@H](CC2=C[NH]C3=CC=CC=C23)C(=O)N[C@@H](CC(N)=O)C(=O)N[C@@H](C)C(=O)N2CCC[C@H]2C(=O)NCC(=O)N[C@@H](CC2=C[NH]C3=CC=CC=C23)C(=O)N[C@@H](CC2=CC=CC=C2)C(=O)O)NC(=O)[C@H](C)NC(=O)[C@H](CCC(N)=O)NC(=O)[C@H](C(C)C)NC1=O; database ids npatlas:NPA033077

Genes, in cluster order
- QYB25752.1: cardiolipin synthase B
- QYB25753.1: hypothetical protein
- QYB25754.1: antibiotic biosynthesis monooxygenase
- QYB25755.1: arginine--tRNA ligase
- QYB25751.1: lysine-tRNA ligase
- QYB25756.1: membrane protein
- QYB25757.1: hypothetical protein
- QYB25758.1: lasso peptide biosynthesis B2 protein. predicted role: biosynthetic; domains PF13471
- QYB25759.1: lasso peptide biosynthesis PqqD family chaperone. predicted role: biosynthetic, additional; domains Stand_Alone_Lasso_RRE, PF05402
- QYB25760.1: asparagine synthetase. predicted role: biosynthetic; domains Asn_synthase
- QYB25761.1: lasso RiPP family leader peptide-containing protein
- QYB25762.1: hypothetical protein
- QYB25763.1: hypothetical protein
- QYB25764.1: RtcB family protein
- QYB25765.1: dihydrofolate reductase family protein
- QYB25766.1: HAD family phosphatase. predicted role: biosynthetic, additional
- QYB25767.1: GntR family transcriptional regulator. predicted role: regulatory
- QYB25768.1: extracellular solute-binding protein
- QYB25769.1: ABC transporter permease. predicted role: transport
- QYB25770.1: ABC transporter permease. predicted role: transport
- QYB25771.1: ABC transporter ATP-binding protein. predicted role: transport
- QYB25772.1: SDR family oxidoreductase. predicted role: biosynthetic, additional; domain order PKS_KR
- QYB25773.1: hypothetical protein
- QYB25774.1: hypothetical protein

References: PMID 34603665